Glucoraphanin <=> Gluconapin
KEGG reaction R13776

[Equation]
Glucoraphanin <=> Gluconapin

[Substrate-product pairs]
* Gluconapin / Glucoraphanin (RC03621)

[Pathways]
* Glucosinolate metabolism (map00966)

[Orthologs]
* 2-oxoglutarate-dependent dioxygenase (AOP2, K29295): Arabidopsis AOP3

[Comment]
* unclear reaction
* 2-oxoglutarate-dependent dioxygenase
